cag pathogenicity island protein 4
KEGG ortholog K12089
Symbol: cag4

## Pathways
* Epithelial cell signaling in Helicobacter pylori infection (map05120)

## Modules
* Helicobacter pylori pathogenicity signature, cagA pathogenicity island (M00564)

## Functional classification
* KEGG Orthology (KO) > Brite Hierarchies > Protein families: signaling and cellular processes > Secretion system
* Secretion system > Type IV secretion system > Cag pathogenicity island (PAI) protein

## Cross-references
* TC: 3.A.7.12.1

## References
* Kutter S et al. Protein subassemblies of the Helicobacter pylori Cag type IV secretion system revealed by localization and interaction studies. J Bacteriol 190:2161-71 (2008) doi:10.1128/JB.01341-07
* Fischer W et al. Systematic mutagenesis of the Helicobacter pylori cag pathogenicity island: essential genes for CagA translocation in host cells and induction of interleukin-8. Mol Microbiol 42:1337-48 (2001) doi:10.1046/j.1365-2958.2001.02714.x
